cinnamaldehyde
Oryctolagus cuniculus, Comparative Toxicogenomics Database, MeSH C012843

Cinnamaldehyde affects the metabolism of protein:
- ALB (PMID 15025500)
